MNXR132404: thermolysin

Reaction: Benzyloxycarbonyl-Gly-Tyr-NH2 (MNXM167215) + H2O (WATER) = N-benzyloxycarbonylglycine (MNXM4725) + Tyrosinamide (MNXM738641)
Not balanced or not checked.
Compounds:
- Benzyloxycarbonyl-Gly-Tyr-NH2 (MNXM167215; sabiorkM:29541)
- H2O (WATER; mnx:WATER), H2O, charge 0, SMILES [H]O[H]
- N-benzyloxycarbonylglycine (MNXM4725; chebi:368997), C10H10NO4, charge -1, SMILES O=C([O-])CNC(=O)OCC1=CC=CC=C1
- Tyrosinamide (MNXM738641; sabiorkM:29540), C9H12N2O2, charge 0, SMILES N=C(O)C(N)CC1=CC=C(O)C=C1
EC numbers: 3.4.24.27 (thermolysin)

The same reaction in each source database:
- SABIO-RK 13862: H2O + Benzyloxycarbonyl-Gly-Tyr-NH2 = Benzyloxycarbonyl-Gly + Tyrosinamide
